Reaction: H(+) (MNXM1) + folate (MNXM617) + NADPH (MNXM738702) = 7,8-dihydrofolate (MNXM281) + NADP(+) (MNXM5)
Mass and charge balanced.
Compounds:
- H(+) (MNXM1; mnx:PROTON), H, charge 1, SMILES [H+]
- folate (MNXM617; chebi:62501), C19H17N7O6, charge -2, SMILES NC1=NC2=C(N=C(CNC3=CC=C(C(=O)N[C@@H](CCC(=O)[O-])C(=O)[O-])C=C3)C=N2)C(=O)N1
- NADPH (MNXM738702; chebi:57783), C21H26N7O17P3, charge -4, SMILES NC(=O)C1=CN([C@@H]2O[C@H](COP(=O)([O-])OP(=O)([O-])OC[C@H]3O[C@@H](N4C=NC5=C4N=CN=C5N)[C@H](OP(=O)([O-])[O-])[C@@H]3O)[C@@H](O)[C@H]2O)C=CC1
- 7,8-dihydrofolate (MNXM281; chebi:57451), C19H19N7O6, charge -2, SMILES NC1=NC2=C(N=C(CNC3=CC=C(C(=O)N[C@@H](CCC(=O)[O-])C(=O)[O-])C=C3)CN2)C(=O)N1
- NADP(+) (MNXM5; chebi:58349), C21H25N7O17P3, charge -3, SMILES NC(=O)C1=CC=C[N+]([C@@H]2O[C@H](COP(=O)([O-])OP(=O)([O-])OC[C@H]3O[C@@H](N4C=NC5=C4N=CN=C5N)[C@H](OP(=O)([O-])[O-])[C@@H]3O)[C@@H](O)[C@H]2O)=C1

The same reaction in each source database:
- BiGG: 7,8-Dihydrofolate + Nicotinamide adenine dinucleotide phosphate = Nicotinamide adenine dinucleotide phosphate - reduced + Folate
- BiGG: 7,8-Dihydrofolate + Nicotinamide adenine dinucleotide phosphate = H+ + Nicotinamide adenine dinucleotide phosphate - reduced + Folate
- KEGG: Dihydrofolate + NADP+ <=> Folate + NADPH + H+
- MetaCyc: 7,8-dihydrofolate monoglutamate + NADP+ <= folate + NADPH + H+
- Rhea: 7,8-dihydrofolate + NADP(+) = folate + NADPH + H(+)
- SABIO-RK: NADP+ + Dihydrofolate = H+ + NADPH + Folate
- ModelSEED: NADP + Dihydrofolate = NADPH + H+ + Folate
- VMH: Nicotinamide adenine dinucleotide phosphate + 7,8-Dihydrofolate => Nicotinamide adenine dinucleotide phosphate - reduced + Folate
- VMH: Nicotinamide adenine dinucleotide phosphate - reduced + Folate => Nicotinamide adenine dinucleotide phosphate + 7,8-Dihydrofolate

Names: Folate reductase; Dihydrofolate:NADP+ oxidoreductase One carbon pool by folate / Folate biosynthesis; dihydrofolate:NADP+ oxidoreductase; Dihydrofolate:NADP+ oxidoreductase; R02236; dihydropholate reductase; folate reductase; dihydrofolate reductase; pteridine reductase
EC numbers: 1.5.1.3 (dihydrofolate reductase); 1.5.1.33 (pteridine reductase)
Source identifiers: BiGG FOLR2, BiGG FOLR2_1, BiGG r0514, KEGG R02236, MetaCyc RXN-22709, Rhea 31103, SABIO-RK 2207, ModelSEED rxn01602, VMH DHFOR2, VMH FOLR2, VMH r0514
MetaNetX MNXR97400
